S,S-Dimethyl-beta-propiothetin + ATP + CoA <=> Dimethyl sulfide + Propenoyl-CoA + ADP + Orthophosphate
KEGG reaction R13453

## Equation
S,S-Dimethyl-beta-propiothetin + ATP + CoA <=> Dimethyl sulfide + Propenoyl-CoA + ADP + Orthophosphate

## Compounds
  ATP (C00002, C10H16N5O13P3)
  ADP (C00008, C10H15N5O10P2)
  Orthophosphate (C00009, H3PO4)
  CoA (C00010, C21H36N7O16P3S)
  Dimethyl sulfide (C00580, C2H6S)
  Propenoyl-CoA (C00894, C24H38N7O17P3S)
  S,S-Dimethyl-beta-propiothetin (C04022, C5H10O2S)

## Substrate-product pairs
  Dimethyl sulfide / S,S-Dimethyl-beta-propiothetin (RC00748)

## Pathways
  Sulfur metabolism (map00920)
  Metabolic pathways (map01100)
  Microbial metabolism in diverse environments (map01120)
  Sulfur cycle (map01320)

## Modules
  Dimethylsulfoniopropionate (DMSP) degradation, cleavage pathway, DMSP => propionyl-CoA (M00993)

## Orthologs
  DMSP lyase (dddX, K28072)

## Comment
  ATP-dependent DMSP lyase

## References
  He X-Y et al. SAR92 clade bacteria are potentially important DMSP degraders and sources of  climate-active gases in marine environments. mBio 14:e0146723 (2023) PMID:37948335
